Caption: Role of Wnt/β-catenin signaling pathway in cancer. In the activated canonical pathway. Wnt allows the connection between Frizzled receptor and lipoprotein receptor-related protein (LRP), which further activates the Dishevelled followed by inhibition of glycogen synthase kinase 3 (GSK-3β), axis inhibitor (AXIN), adenomatous polyposis coli (APC) and cyclin-dependent kinase inhibitor (CKIα) complex. This complex inhibits the phosphorylation of β-catenin, subsequently enters into the nucleus, and transcribes the cancer-related genes with the help of the TCF/LEF complex. The mechanism is vice-versa in the inhibited canonical Wnt pathway. The non-canonical Wnt pathway utilizes Wnt5a for the activation of the pathway and allows the gene transcription through calcium ions. This illustration was created using resources available at www.biorender.com (accessed on 25 September 2021).
Paper: A Pleiotropic Role of Long Non-Coding RNAs in the Modulation of Wnt/β-Catenin and PI3K/Akt/mTOR Signaling Pathways in Esophageal Squamous Cell Carcinoma: Implication in Chemotherapeutic Drug Response. Uttam Sharma, et al. Curr Oncol. 2022 Apr;29(4):2326-2349. PMC9031703, F2
Pathway figure: Pleiotropic Role of Long Non-Coding RNAs in the Modulation of Wnt/Beta-Catenin and PI3K/Akt/mTOR Signaling Pathways in Esophageal Squamous Cell Carcinoma: Implication in Chemotherapeutic Drug Response
